Reaction: alpha-D-glucose + phosphoramidate + H(+) = alpha-D-glucose 1-phosphate + NH4(+)
Mass and charge balanced.

The same reaction in each source database:
- ModelSEED: H+ + Phosphoramidate + alpha-D-Glucose = NH3 + Glucose-1-phosphate

Names: phosphoramidate:hexose 1-phosphotransferase; R08514; phosphoramidate--hexose phosphotransferase
EC numbers: 2.7.1.62 (phosphoramidate--hexose phosphotransferase)
Source identifiers: ModelSEED rxn15741
MetaNetX MNXR173563
